Reaction: 12-Deoxyaklanonic acid <-> Aklanonic acid (SABIO-RK)
Pathways: Biosynthesis of secondary metabolites; Biosynthesis of type II polyketide products; Metabolic pathways
KEGG Reaction: R06679